Organism: Mus musculus

Ligands in cell-cell communication lists:
1. Il12a (Interleukin-12 subunit alpha): listed by Baccin 2020, Cain 2020, ConnectomeDB2025, NicheNet v1, OmniPath ligrecextra, Skelly 2018, Yuzwa 2016; stimulation; Interleukin; secreted ligand; curators' verdict: not expressed; PMID 22306691, 8943050, 11086056, 943050
2. Il12b (Interleukin-12 subunit beta): listed by Baccin 2020, Cain 2020, ConnectomeDB2025, NicheNet v1, OmniPath ligrecextra, Skelly 2018, Yuzwa 2016; stimulation; Interleukin; secreted ligand; curators' verdict: not expressed; PMID 11086056, 9498755, 11940489, 8943050
3. Il23a (Interleukin-23 subunit alpha): listed by LIANA mouse consensus, OmniPath ligrecextra; PMID 32196115
4. Ebi3 (Interleukin-27 subunit beta): listed by NicheNet v1; predicted

Receptor: Il12rb2
Protein name: Interleukin-12 receptor subunit beta-2